ferredoxin:CoB-CoM heterodisulfide reductase (EC 1.8.7.3): catalytic mechanism

Methyl-coenzyme M (methyl-S-CoM) and coenzyme B (HS-CoB) form the heterodisulfide CoM-S-S-CoB which can be reduced back to HS-CoB and HS-CoM by the HdrABC enzyme complex. The reaction takes place in the HdrB subunit of the HdrABC-MvhAGD complex, which is of interest because it catalyses an iron-sulfur cluster-assisted disulfide reduction mechanism. HdrB adopts an aspartate racemase-like fold with two similar noncubane [4Fe-4S] clusters composed of highly distorted [3Fe-3S] and [2Fe-2S] subclusters. The subunit contains a duplicated CCG motif which is predicted to be a binding motif for iron-sulfur clusters.
Reference protein: A0A2D0TCB4
Reaction: 2 hydron (CHEBI:15378) + CoM-S-S-CoB(4-) (CHEBI:58411) + 2 di-mu-sulfido-diiron(1+) (CHEBI:33738) => coenzyme M(1-) (CHEBI:58319) + coenzyme B(3-) (CHEBI:58596) + 2 di-mu-sulfido-diiron(2+) (CHEBI:33737)

Mechanism proposal 1 (rating 3 of 3): This mechanism involves clamping of the CoM-S-S-CoB heterodisulfide between the two exposed iron atoms of the noncubane [4Fe-4S] clusters. The heterodisulfide is homolytically cleaved leaving coenzyme M and B bound to the noncubane clusters, forming pentavalent Fe-S species. The [4Fe-4S]-S-CoB adduct is reduced, releasing HS-CoB. Electron transfer to [4Fe-4S]-S-CoM then results in dissociation of HS-CoM. Delivery of a single electron to the reductase site may be supplied from H2 via FAD.
Step 1. The disulfide bridge of CoM-S-S-CoB clamps between the two exposed iron atoms of the noncubane [4Fe-4S] clusters.
Step 2. CoM-S-S-CoB is homolytically cleaved, leaving the coenzyme M and B sulfurs bound to the Fe-S clusters which thereby become oxidised. Pentavalent Fe-S species form.
Step 3. The [4Fe-4S]-S-CoB adduct is reduced and HS-CoB is released.
Step 4. Electron transfer to [4Fe-4S]-S-CoM results in dissociation of HS-CoM. CoM is in direct contact with His154 which may be a means for proton transfer and must be protonated from bulk solvent prior to this step (not shown).
Chemical components: enzyme-substrate complex formation, overall product formed, enzyme-substrate complex cleavage, electron transfer, homolysis, cofactor used, overall reactant used, intermediate formation, proton transfer
References: Structural and Biochemical Characterization of a Ferredoxin:Thioredoxin Reductase-like Enzyme from Methanosarcina acetivorans. (PMID:25915695); Methanogenic heterodisulfide reductase (HdrABC-MvhAGD) uses two noncubane [4Fe-4S] clusters for reduction. (PMID:28818947)

Catalytic residues:
- Cys153 (Cys153 in PDB 5odi chain B): metal ligand
- Cys193 (Cys193 in PDB 5odi chain B): metal ligand
- Cys194 (Cys194 in PDB 5odi chain B): metal ligand
- Cys234 (Cys234 in PDB 5odi chain B): metal ligand
- Cys231 (Cys231 in PDB 5odi chain B): metal ligand
- Cys41 (Cys41 in PDB 5odi chain B): metal ligand
- Cys42 (Cys42 in PDB 5odi chain B): metal ligand
- Cys9 (Cys9 in PDB 5odi chain B): metal ligand
- Cys78 (Cys78 in PDB 5odi chain B): metal ligand
- Cys81 (Cys81 in PDB 5odi chain B): metal ligand
- His154 (His154 in PDB 5odi chain B): proton donor
